A compound

Properties:
  Formula: C14H21N3O5
  Exact mass: 311.1481
  Mol weight: 311.33

This compound is Leonurine.
KEGG compound C16985
Also called: Norboldine

Cross-references:
  CAS: 24697-74-3
  PubChem: 96023471
  NIKKAJI: J19.938I
